PGC1 (Phosphatidylglycerol phospholipase C, Q08959), Saccharomyces cerevisiae S288c

Lipid metabolism enzyme curated in SwissLipids (SLP:000000075). Curated reactions: 1.

1. H2O + 1,2-diacyl-sn-glycero-3-phospho-(1'-sn-glycerol) => H+ + 1,2-diacyl-sn-glycerol + sn-glycerol 3-phosphate (RHEA:32928)